# CBF2 regulon

Organism: Arabidopsis thaliana
Source: ATRM (Arabidopsis Transcriptional Regulatory Map)

Activated targets (11):
- SHY2 (AT1G04240), AUX/IAA transcriptional regulator family protein: PMID 19854800
- RAV1 (AT1G13260), uncharacterized protein: PMID 19854800
- RAP2.6 (AT1G43160), uncharacterized protein: PMID 15173567
- RAP2.1 (AT1G46768), uncharacterized protein: PMID 20230648, 15173567
- ADH1 (AT1G77120), alcohol dehydrogenase 1: PMID 15994234, 17092313
- AT2G39030, Acyl-CoA N-acyltransferases (NAT) superfamily protein: PMID 15994234
- COR15A (AT2G42540), cold-regulated 15a: PMID 15994234
- LTI30 (AT3G50970), dehydrin family protein: PMID 18088305
- KIN1 (AT5G15960), stress-responsive protein (KIN1) / stress-induced protein (KIN1): PMID 17092313
- RGL3 (AT5G17490), RGA-like protein 3: PMID 18643985
- LTI78 (AT5G52310), low-temperature-responsive protein 78 (LTI78) / desiccation-responsive protein 29A (RD29A): PMID 15994234

Repressed targets (3):
- MYC2 (AT1G32640), Basic helix-loop-helix (bHLH) DNA-binding family protein: PMID 19854800
- CBF3 (AT4G25480), dehydration response element B1A: PMID 15004278, 18093929, 16497677, 12672693, 16244146, 19457981
- CBF1 (AT4G25490), C-repeat/DRE binding factor 1: PMID 15004278, 18093929, 16497677, 12672693, 16244146, 19457981

Regulator gene: AT4G25470, C-repeat/DRE binding factor 2
